Organism: Pseudomonas aeruginosa PAO1
Location: Cytoplasmic Membrane
Specific function: protein binding

Protein: hypothetical protein (PA2567)